shmt2 (ZFIN:ZDB-GENE-071213-1)
Organism: Danio rerio
Type: Gene Ontology causal activity model

Annotated activities:
- shmt2 has glycine hydroxymethyltransferase activity [PMID 17664250]
- shmt2 has pyridoxal phosphate binding [PMID 17664250]
Other statements:
- shmt2 (located in mitochondrion) [PMID 17664250]